Reaction: holo-[ACP] + alpha-Kdo-(2->4)-alpha-Kdo-(2->6)-(dodecanoyl)-lipid IVA (E. coli) = alpha-Kdo-(2->4)-alpha-Kdo-(2->6)-lipid IVA (E. coli) + Dodecanoyl-[acyl-carrier protein]
Not balanced or not checked.
Compounds:
- holo-[ACP] (MNXM1091285; rheaG:9685)
- alpha-Kdo-(2->4)-alpha-Kdo-(2->6)-(dodecanoyl)-lipid IVA (E. coli) (MNXM731017; chebi:61524), C96H170N2O38P2, charge -6, SMILES CCCCCCCCCCCC(=O)O[C@H](CCCCCCCCCCC)CC(=O)N[C@H]1[C@H](OC[C@H]2O[C@H](OP(=O)([O-])[O-])[C@H](NC(=O)C[C@H](O)CCCCCCCCCCC)[C@@H](OC(=O)C[C@H](O)CCCCCCCCCCC)[C@@H]2O)O[C@H](CO[C@]2(C(=O)[O-])C[C@@H](O[C@]3(C(=O)[O-])C[C@@H](O)[C@@H](O)[C@@H]([C@H](O)CO)O3)[C@@H](O)[C@@H]([C@H](O)CO)O2)[C@@H](OP(=O)([O-])[O-])[C@@H]1OC(=O)C[C@H](O)CCCCCCCCCCC
- alpha-Kdo-(2->4)-alpha-Kdo-(2->6)-lipid IVA (E. coli) (MNXM1104740; chebi:60365), C84H148N2O37P2, charge -6, SMILES CCCCCCCCCCC[C@@H](O)CC(=O)N[C@H]1[C@H](OC[C@H]2O[C@H](OP(=O)([O-])[O-])[C@H](NC(=O)C[C@H](O)CCCCCCCCCCC)[C@@H](OC(=O)C[C@H](O)CCCCCCCCCCC)[C@@H]2O)O[C@H](CO[C@]2(C(=O)[O-])C[C@@H](O[C@]3(C(=O)[O-])C[C@@H](O)[C@@H](O)[C@@H]([C@H](O)CO)O3)[C@@H](O)[C@@H]([C@H](O)CO)O2)[C@@H](OP(=O)([O-])[O-])[C@@H]1OC(=O)C[C@H](O)CCCCCCCCCCC
- Dodecanoyl-[acyl-carrier protein] (MNXM726234; keggC:C05223), C12H23OS*, charge 0, SMILES [*]SC(=O)CCCCCCCCCCC

The same reaction in each source database:
- Rhea: dodecanoyl-[ACP] + alpha-Kdo-(2->4)-alpha-Kdo-(2->6)-lipid IVA (E. coli) = alpha-Kdo-(2->4)-alpha-Kdo-(2->6)-(dodecanoyl)-lipid IVA (E. coli) + holo-[ACP]

Names: Kdo2-lipid IVA acyltransferase
EC numbers: 2.3.1.241 (Kdo2-lipid IVA acyltransferase)
Source identifiers: Rhea 28442
MetaNetX MNXR166547
